MET
Organism: Homo sapiens

Complexes listed under this subunit:
- MET, PLXNB3 [ICELLNET; PMID 15218527]
- MET x2 [PDB; PDB:8owg, PDB:8au3, PDB:8vi1, PDB:3efk, PDB:8aw1, PDB:8ouv, PDB:3rhk, PDB:5hni]
- HGF-Met complex: MET x2, HGF x2 [CORUM, Compleat, PDB; PMID 15161915; PDB:7mo9, PDB:4k3j, PDB:4o3u, PDB:7mo8, PDB:7mo7, PDB:7mob, PDB:1shy, PDB:7moa]